EC 1.5.1.5: methylenetetrahydrofolate dehydrogenase (NADP(+)) (part 2 of 2)

Class: Oxidoreductases (EC 1.-.-.-) > Acting on the CH-NH group of donors (EC 1.5.-.-) > With NAD(+) or NADP(+) as acceptor (EC 1.5.1.-)
Reaction catalysed:
- (6R)-5,10-methylene-5,6,7,8-tetrahydrofolate + NADP(+) = (6R)-5,10-methenyltetrahydrofolate + NADPH
Rhea reactions: (6R)-5,10-methylene-5,6,7,8-tetrahydrofolate + NADP(+) = (6R)-5,10-methenyltetrahydrofolate + NADPH (RHEA:22812)
Cofactors recorded on its proteins: Mg(2+) (4)
Pathways recorded on its proteins:
- One-carbon metabolism; tetrahydrofolate interconversion (817)
- One-carbon metabolism; formaldehyde degradation; formate from formaldehyde (H(4)MPT route) (1)

- Listeria monocytogenes serotype 4b (strain F2365): folD (Q71ZW2)
- Listeria monocytogenes serovar 1/2a (strain ATCC BAA-679 / EGD-e): folD (Q8Y7C5)
- Listeria welshimeri serovar 6b (strain ATCC 35897 / DSM 20650 / CCUG 15529 / CIP 8149 / NCTC 11857 / SLCC 5334 / V8): folD (A0AIG1)
- Lysinibacillus sphaericus (strain C3-41): folD (B1HRX9)
- Macrococcoides caseolyticum (strain JCSC5402) (Macrococcus caseolyticus): folD (B9EAY2)
- Magnetococcus marinus (strain ATCC BAA-1437 / JCM 17883 / MC-1): folD (A0LE04)
- Malacoplasma penetrans (strain HF-2) (Mycoplasma penetrans): folD (Q8EV80)
- Mannheimia succiniciproducens (strain KCTC 0769BP / MBEL55E): folD (Q65RF1)
- Maricaulis maris (strain MCS10) (Caulobacter maris): folD (Q0ATP0)
- Maridesulfovibrio salexigens (strain ATCC 14822 / DSM 2638 / NCIMB 8403 / VKM B-1763) (Desulfovibrio salexigens): folD (C6BSL6)
- Marinobacter nauticus (strain ATCC 700491 / DSM 11845 / VT8) (Marinobacter aquaeolei): folD (A1U1Q5)
- Marinomonas sp. (strain MWYL1): folD (A6W1T1)
- Mesoplasma florum (strain ATCC 33453 / NBRC 100688 / NCTC 11704 / L1) (Acholeplasma florum): folD (Q6F1V0)
- Mesorhizobium japonicum (strain LMG 29417 / CECT 9101 / MAFF 303099) (Mesorhizobium loti (strain MAFF 303099)): folD1 (Q989A7), folD2 (Q987T6)
- Metamycoplasma arthritidis (strain 158L3-1) (Mycoplasma arthritidis): folD (B3PMJ8)
- Methanococcoides burtonii (strain DSM 6242 / NBRC 107633 / OCM 468 / ACE-M): folD (Q12V26)
- Methanoculleus marisnigri (strain ATCC 35101 / DSM 1498 / JR1): folD (A3CWL0)
- Methanoregula boonei (strain DSM 21154 / JCM 14090 / 6A8): folD (A7IAE1)
- Methanosarcina acetivorans (strain ATCC 35395 / DSM 2834 / JCM 12185 / C2A): folD (Q8TK95)
- Methanosarcina barkeri (strain Fusaro / DSM 804): folD (Q46A53)
- Methanosarcina mazei (strain ATCC BAA-159 / DSM 3647 / Goe1 / Go1 / JCM 11833 / OCM 88) (Methanosarcina frisia): folD (Q8PZQ1)
- Methanosphaerula palustris (strain ATCC BAA-1556 / DSM 19958 / E1-9c): folD (B8GG34)
- Methanospirillum hungatei JF-1 (strain ATCC 27890 / DSM 864 / NBRC 100397 / JF-1): folD (Q2FR55)
- Methanothrix thermoacetophila (strain DSM 6194 / JCM 14653 / NBRC 101360 / PT) (Methanosaeta thermophila): folD (A0B8J7)
- Methylibium petroleiphilum (strain ATCC BAA-1232 / LMG 22953 / PM1): folD (A2SHP8)
- Methylobacillus flagellatus (strain ATCC 51484 / DSM 6875 / VKM B-1610 / KT): folD (Q1GXE6)
- Methylorubrum extorquens (strain ATCC 14718 / DSM 1338 / JCM 2805 / NCIMB 9133 / AM1) (Methylobacterium extorquens): mtdA (P55818)
- Methylorubrum extorquens (strain CM4 / NCIMB 13688) (Methylobacterium extorquens): folD (Q9X7F6)
- Micrococcus luteus (strain ATCC 4698 / DSM 20030 / JCM 1464 / CCM 169 / CCUG 5858 / IAM 1056 / NBRC 3333 / NCIMB 9278 / NCTC 2665 / VKM Ac-2230) (Micrococcus lysodeikticus): folD (C5C958)
- Microcystis aeruginosa (strain NIES-843 / IAM M-2473): folD (B0JUP8)
- Moorella thermoacetica (strain ATCC 39073 / JCM 9320): folD (Q2RIB4)
- Mus musculus (Mouse): Mthfd1 (Q922D8), Mthfd2l (D3YZG8)
- Mycobacterium avium (strain 104): folD (A0QKM1)
- Mycobacterium bovis (strain ATCC BAA-935 / AF2122/97): folD (Q7TWN0)
- Mycobacterium bovis (strain BCG / Pasteur 1173P2): folD (A1KP49)
- Mycobacterium bovis (strain BCG / Tokyo 172 / ATCC 35737 / TMC 1019): folD (C1AHH2)
- Mycobacterium leprae (strain Br4923): folD (B8ZUV4)
- Mycobacterium leprae (strain TN): folD (O32879)
- Mycobacterium marinum (strain ATCC BAA-535 / M): folD (B2HDR8)
- Mycobacterium sp. (strain JLS): folD (A3PVV6)
- Mycobacterium sp. (strain KMS): folD (A1UC75)
- Mycobacterium sp. (strain MCS): folD (Q1BCR8)
- Mycobacterium tuberculosis (strain ATCC 25177 / H37Ra): folD (A5U830)
- Mycobacterium tuberculosis (strain ATCC 25618 / H37Rv): folD (P9WG81)
- Mycobacterium tuberculosis (strain CDC 1551 / Oshkosh): folD (P9WG80)
- Mycobacterium ulcerans (strain Agy99): folD (A0PNP3)
- Mycobacteroides abscessus (strain ATCC 19977 / DSM 44196 / CCUG 20993 / CIP 104536 / JCM 13569 / NCTC 13031 / TMC 1543 / L948) (Mycobacterium abscessus): folD (B1MG21)
- Mycolicibacterium fortuitum (Mycobacterium fortuitum): folD (Q6RX33)
- Mycolicibacterium gilvum (strain PYR-GCK) (Mycobacterium gilvum (strain PYR-GCK)): folD (A4TET2)
- Mycolicibacterium paratuberculosis (strain ATCC BAA-968 / K-10) (Mycobacterium paratuberculosis): folD (Q73UA5)
- Mycolicibacterium smegmatis (strain ATCC 700084 / mc(2)155) (Mycobacterium smegmatis): folD (A0QSY5)
- Mycolicibacterium vanbaalenii (strain DSM 7251 / JCM 13017 / BCRC 16820 / KCTC 9966 / NRRL B-24157 / PYR-1) (Mycobacterium vanbaalenii): folD (A1T5D0)
- Mycoplasma capricolum subsp. capricolum (strain California kid / ATCC 27343 / NCTC 10154): folD (Q2SRE7)
- Mycoplasma mobile (strain ATCC 43663 / 163K / NCTC 11711) (Mesomycoplasma mobile): folD (Q6KID0)
- Mycoplasma mycoides subsp. mycoides SC (strain CCUG 32753 / NCTC 10114 / PG1): folD (Q6MSL3)
- Mycoplasmoides gallisepticum (strain R(low / passage 15 / clone 2)) (Mycoplasma gallisepticum): folD (Q7NAE4)
- Mycoplasmoides genitalium (strain ATCC 33530 / DSM 19775 / NCTC 10195 / G37) (Mycoplasma genitalium): folD (P47259)
- Mycoplasmoides pneumoniae (strain ATCC 29342 / M129 / Subtype 1) (Mycoplasma pneumoniae): folD (P75096)
- Mycoplasmopsis pulmonis (strain UAB CTIP) (Mycoplasma pulmonis): folD (Q98QV3)
- Mycoplasmopsis synoviae (strain 53) (Mycoplasma synoviae): folD (Q4A6B1)
- Myxococcus xanthus (strain DK1622): folD1 (Q1DA76), folD2 (Q1D7Y2)
- Natranaerobius thermophilus (strain ATCC BAA-1301 / DSM 18059 / JW/NM-WN-LF): folD (B2A532)
- Natronomonas pharaonis (strain ATCC 35678 / DSM 2160 / CIP 103997 / JCM 8858 / NBRC 14720 / NCIMB 2260 / Gabara) (Halobacterium pharaonis): folD (Q3IRX3)
- Nautilia profundicola (strain ATCC BAA-1463 / DSM 18972 / AmH): folD (B9L952)
- Neisseria gonorrhoeae (strain ATCC 700825 / FA 1090): folD (Q5F5D0)
- Neisseria gonorrhoeae (strain NCCP11945): folD (B4RQN5)
- Neisseria meningitidis serogroup A / serotype 4A (strain DSM 15465 / Z2491): folD (Q9JWI9)
- Neisseria meningitidis serogroup B (strain ATCC BAA-335 / MC58): folD (P0C277)
- Neisseria meningitidis serogroup C (strain 053442): folD (A9M068)
- Neisseria meningitidis serogroup C / serotype 2a (strain ATCC 700532 / DSM 15464 / FAM18): folD (A1KWF4)
- Nitratidesulfovibrio vulgaris (strain ATCC 29579 / DSM 644 / CCUG 34227 / NCIMB 8303 / VKM B-1760 / Hildenborough) (Desulfovibrio vulgaris): folD (Q72F91)
- Nitratidesulfovibrio vulgaris (strain DP4) (Desulfovibrio vulgaris): folD (A1VGV4)
- Nitratidesulfovibrio vulgaris (strain DSM 19637 / Miyazaki F) (Desulfovibrio vulgaris): folD (B8DMA9)
- Nitratiruptor sp. (strain SB155-2): folD (A6Q2W6)
- Nitrobacter hamburgensis (strain DSM 10229 / NCIMB 13809 / X14): folD (Q1QQJ9)
- Nitrobacter winogradskyi (strain ATCC 25391 / DSM 10237 / CIP 104748 / NCIMB 11846 / Nb-255): folD (Q3SVE4)
- Nitrosococcus oceani (strain ATCC 19707 / BCRC 17464 / JCM 30415 / NCIMB 11848 / C-107): folD (Q3J8Z0)
- Nitrosomonas europaea (strain ATCC 19718 / CIP 103999 / KCTC 2705 / NBRC 14298): folD (Q82XC3)
- Nitrosomonas eutropha (strain DSM 101675 / C91 / Nm57): folD (Q0AFN2)
- Nitrosopumilus maritimus (strain SCM1): folD (A9A4N5)
- Nitrosospira multiformis (strain ATCC 25196 / NCIMB 11849 / C 71): folD (Q2YC56)
- Nocardia farcinica (strain IFM 10152): folD (Q5YU63)
- Nocardioides sp. (strain ATCC BAA-499 / JS614): folD1 (A1SED2), folD2 (A1SMP7)
- Nostoc punctiforme (strain ATCC 29133 / PCC 73102): folD (B2J442)
- Nostoc sp. (strain PCC 7120 / SAG 25.82 / UTEX 2576): folD (Q8Z086)
- Novosphingobium aromaticivorans (strain ATCC 700278 / DSM 12444 / CCUG 56034 / CIP 105152 / NBRC 16084 / F199): folD (Q2G338)
- Oceanobacillus iheyensis (strain DSM 14371 / CIP 107618 / JCM 11309 / KCTC 3954 / HTE831): folD (Q8EQ43)
- Oenococcus oeni (strain ATCC BAA-331 / PSU-1): folD (Q04FB7)
- Oleidesulfovibrio alaskensis (strain ATCC BAA-1058 / DSM 17464 / G20) (Desulfovibrio alaskensis): folD (Q316P9)
- Opitutus terrae (strain DSM 11246 / JCM 15787 / PB90-1): folD (B1ZYH0)
- Orientia tsutsugamushi (strain Boryong) (Rickettsia tsutsugamushi): folD (A5CF58)
- Orientia tsutsugamushi (strain Ikeda) (Rickettsia tsutsugamushi): folD (B3CTT4)
- Paenarthrobacter aurescens (strain TC1): folD1 (A1R228), folD2 (A1R451)
- Parabacteroides distasonis (strain ATCC 8503 / DSM 20701 / CIP 104284 / JCM 5825 / NCTC 11152): folD (A6L8J2)
- Paraburkholderia phytofirmans (strain DSM 17436 / LMG 22146 / PsJN) (Burkholderia phytofirmans): folD (B2T5N8)
- Paraburkholderia xenovorans (strain LB400): folD (Q13WX0)
- Paracidovorax citrulli (strain AAC00-1) (Acidovorax citrulli): folD (A1TPZ6)
- Paracoccus denitrificans (strain Pd 1222): folD1 (A1B5A7), folD2 (A1BBS1)
- Parafrankia sp. (strain EAN1pec): folD (A8L893)
- Paramagnetospirillum magneticum (strain ATCC 700264 / AMB-1) (Magnetospirillum magneticum): folD (Q2VYZ7)
- Parasynechococcus marenigrum (strain WH8102): folD (Q7TTW4)
- Parvibaculum lavamentivorans (strain DS-1 / DSM 13023 / NCIMB 13966): folD (A7HSV9)
- Pasteurella multocida (strain Pm70): folD (Q9CJR1)
- Pectobacterium atrosepticum (strain SCRI 1043 / ATCC BAA-672) (Erwinia carotovora subsp. atroseptica): folD (Q6D2E6)
- Pectobacterium carotovorum subsp. carotovorum (strain PC1): folD (C6DAX0)
- Pediococcus pentosaceus (strain ATCC 25745 / CCUG 21536 / LMG 10740 / 183-1w): folD (Q03FZ5)
- Pelagibacter ubique (strain HTCC1062): folD (Q4FNW1)
- Pelobacter propionicus (strain DSM 2379 / NBRC 103807 / OttBd1): folD (A1AL91)
- Pelodictyon phaeoclathratiforme (strain DSM 5477 / BU-1): folD (B4SGR4)
- Pelotomaculum thermopropionicum (strain DSM 13744 / JCM 10971 / SI): folD (A5D323)
- Petrotoga mobilis (strain DSM 10674 / SJ95): folD (A9BIV9)
- Phenylobacterium zucineum (strain HLK1): folD (B4RE11)
- Phocaeicola vulgatus (strain ATCC 8482 / DSM 1447 / JCM 5826 / CCUG 4940 / NBRC 14291 / NCTC 11154) (Bacteroides vulgatus): folD (A6L2G2)
- Photobacterium phosphoreum: folD (P51696)
- Photobacterium profundum (strain SS9): folD (Q6LNV7)
- Photorhabdus laumondii subsp. laumondii (strain DSM 15139 / CIP 105565 / TT01) (Photorhabdus luminescens subsp. laumondii): folD (Q7MZH1)
- Picrophilus torridus (strain ATCC 700027 / DSM 9790 / JCM 10055 / NBRC 100828 / KAW 2/3): folD (Q6L046)
- Polaromonas naphthalenivorans (strain CJ2): folD (A1VN60)
- Polaromonas sp. (strain JS666 / ATCC BAA-500): folD (Q12A51)
- Polynucleobacter asymbioticus (strain DSM 18221 / CIP 109841 / QLW-P1DMWA-1) (Polynucleobacter necessarius subsp. asymbioticus): folD (A4SWT5)
- Polynucleobacter necessarius subsp. necessarius (strain STIR1): folD (B1XUA6)
- Pongo abelii (Sumatran orangutan) (Pongo pygmaeus abelii): MTHFD1 (Q5R8P0)
- Porphyromonas gingivalis (strain ATCC BAA-308 / W83): folD (Q7MVE9)
- Prochlorococcus marinus (strain AS9601): folD (A2BRP7)
- Prochlorococcus marinus (strain MIT 9211): folD (A9BB39)
- Prochlorococcus marinus (strain MIT 9215): folD (A8G5D8)
- Prochlorococcus marinus (strain MIT 9301): folD (A3PDH3)
- Prochlorococcus marinus (strain MIT 9303): folD (A2C873)
- Prochlorococcus marinus (strain MIT 9312): folD (Q31AF6)
- Prochlorococcus marinus (strain MIT 9313): folD (Q7TUV8)
- Prochlorococcus marinus (strain MIT 9515): folD (A2BX55)
- Prochlorococcus marinus (strain NATL1A): folD (A2C3L3)
- Prochlorococcus marinus (strain NATL2A): folD (Q46K05)
- Prochlorococcus marinus (strain SARG / CCMP1375 / SS120): folD (Q7TVA3)
- Prochlorococcus marinus subsp. pastoris (strain CCMP1986 / NIES-2087 / MED4): folD (Q7TU81)
- Prosthecochloris aestuarii (strain DSM 271 / SK 413): folD (B4S820)
- Proteus mirabilis (strain HI4320): folD (B4F1G5)
- Protochlamydia amoebophila (strain UWE25): folD (Q6MAH4)
- Pseudoalteromonas atlantica (strain T6c / ATCC BAA-1087): folD (Q15R43)
- Pseudoalteromonas translucida (strain TAC 125): folD (Q3IF52)
- Pseudomonas aeruginosa (strain ATCC 15692 / DSM 22644 / CIP 104116 / JCM 14847 / LMG 12228 / 1C / PRS 101 / PAO1): folD (Q9I2U6)
- Pseudomonas aeruginosa (strain LESB58): folD (B7VB83)
- Pseudomonas aeruginosa (strain UCBPP-PA14): folD (Q02KT7)
- Pseudomonas entomophila (strain DSM 28517 / CCUG 61470 / CECT 7985 / L48): folD (Q1ICB3)
- Pseudomonas fluorescens (strain ATCC BAA-477 / NRRL B-23932 / Pf-5): folD (Q4K9J4)
- Pseudomonas fluorescens (strain Pf0-1): folD (Q3K9W7)
- Pseudomonas paraeruginosa (strain DSM 24068 / PA7) (Pseudomonas aeruginosa (strain PA7)): folD (A6V726)
- Pseudomonas putida (strain ATCC 47054 / DSM 6125 / CFBP 8728 / NCIMB 11950 / KT2440): folD1 (Q88LI7), folD2 (Q88KM5)
- Pseudomonas putida (strain ATCC 700007 / DSM 6899 / JCM 31910 / BCRC 17059 / LMG 24140 / F1): folD (A5W638)
- Pseudomonas putida (strain GB-1): folD1 (B0KJG3), folD2 (B0KLM9)
- Pseudomonas putida (strain W619): folD (B1J675)
- Pseudomonas savastanoi pv. phaseolicola (strain 1448A / Race 6) (Pseudomonas syringae pv. phaseolicola (strain 1448A / Race 6)): folD1 (Q48KZ8), folD2 (Q48HJ1)
- Pseudomonas syringae pv. syringae (strain B728a): folD1 (Q4ZVN1), folD2 (Q4ZUA4)
- Pseudomonas syringae pv. tomato (strain ATCC BAA-871 / DC3000): folD1 (Q87YR0), folD2 (Q883B5)
- Pseudothermotoga lettingae (strain ATCC BAA-301 / DSM 14385 / NBRC 107922 / TMO) (Thermotoga lettingae): folD (A8F7D6)
- Psychrobacter arcticus (strain DSM 17307 / VKM B-2377 / 273-4): folD (Q4FTX6)
- Psychrobacter cryohalolentis (strain ATCC BAA-1226 / DSM 17306 / VKM B-2378 / K5): folD (Q1QD30)
- Psychrobacter sp. (strain PRwf-1): folD (A5WGG4)
- Psychromonas ingrahamii (strain DSM 17664 / CCUG 51855 / 37): folD (A1SUX5)
- Pyrobaculum aerophilum (strain ATCC 51768 / DSM 7523 / JCM 9630 / CIP 104966 / NBRC 100827 / IM2): folD (Q8ZZK1)
- Pyrobaculum arsenaticum (strain DSM 13514 / JCM 11321 / PZ6): folD (A4WMX1)
- Pyrobaculum calidifontis (strain DSM 21063 / JCM 11548 / VA1): folD (A3MXE6)
- Pyrobaculum islandicum (strain DSM 4184 / JCM 9189 / GEO3): folD (A1RQQ5)
- Pyrobaculum neutrophilum (strain DSM 2338 / JCM 9278 / NBRC 100436 / V24Sta) (Thermoproteus neutrophilus): folD (B1YBM2)
- Ralstonia nicotianae (strain ATCC BAA-1114 / GMI1000) (Ralstonia solanacearum): folD (Q8XZ10)
- Ralstonia pickettii (strain 12J): folD (B2UFY4)
- Rattus norvegicus (Rat): Mthfd1 (P27653), Mthfd2l (D3ZUA0)
- Renibacterium salmoninarum (strain ATCC 33209 / DSM 20767 / JCM 11484 / NBRC 15589 / NCIMB 2235): folD (A9WM40)
- Rhizobium etli (strain ATCC 51251 / DSM 11541 / JCM 21823 / NBRC 15573 / CFN 42): folD1 (Q2KCC6), folD2 (Q2JZV0)
- Rhizobium johnstonii (strain DSM 114642 / LMG 32736 / 3841) (Rhizobium leguminosarum bv. viciae): folD (Q1MLB6)
- Rhizobium leguminosarum bv. trifolii: folD (Q93E15)
- Rhizobium meliloti (strain 1021) (Ensifer meliloti) (Sinorhizobium meliloti): folD1 (Q92T88), folD2 (Q92RY3)
- Rhizorhabdus wittichii (strain DSM 6014 / CCUG 31198 / JCM 15750 / NBRC 105917 / EY 4224 / RW1) (Sphingomonas wittichii): folD1 (A5V4U1), folD2 (A5V807), folD3 (A5VAA8)
- Rhodobacter capsulatus (strain ATCC BAA-309 / NBRC 16581 / SB1003): folD (O68031)
- Rhodococcus jostii (strain RHA1): folD1 (Q0SFQ8), folD2 (Q0S375)
- Rhodopirellula baltica (strain DSM 10527 / NCIMB 13988 / SH1): folD (Q7UNN9)
- Rhodopseudomonas palustris (strain ATCC BAA-98 / CGA009): folD (Q6NCQ6)
- Rhodopseudomonas palustris (strain BisA53): folD (Q07VM6)
- Rhodopseudomonas palustris (strain BisB18): folD (Q21D98)
- Rhodopseudomonas palustris (strain BisB5): folD (Q13DA7)
- Rhodopseudomonas palustris (strain HaA2): folD (Q2J3Z0)
- Rhodopseudomonas palustris (strain TIE-1): folD (B3QA91)
- Rhodospirillum centenum (strain ATCC 51521 / SW): folD (B6IVC0)
- Rhodospirillum rubrum (strain ATCC 11170 / ATH 1.1.1 / DSM 467 / LMG 4362 / NCIMB 8255 / S1): folD (Q2RWY4)
- Rickettsia africae (strain ESF-5): folD (C3PNI9)
- Rickettsia akari (strain Hartford): folD (A8GNK0)
- Rickettsia bellii (strain OSU 85-389): folD (A8GW74)
- Rickettsia bellii (strain RML369-C): folD (Q1RHV0)
- Rickettsia canadensis (strain McKiel): folD (A8EYV5)
- Rickettsia conorii (strain ATCC VR-613 / Malish 7): folD (Q92HY4)
- Rickettsia felis (strain ATCC VR-1525 / URRWXCal2) (Rickettsia azadi): folD (Q4ULM3)
- Rickettsia massiliae (strain Mtu5): folD (A8F1N1)
- Rickettsia peacockii (strain Rustic): folD (C4K0H2)
- Rickettsia prowazekii (strain Madrid E): folD (Q9ZD32)
- Rickettsia rickettsii (strain Iowa): folD (B0BXN7)
- Rickettsia rickettsii (strain Sheila Smith): folD (A8GS71)
- Rickettsia typhi (strain ATCC VR-144 / Wilmington): folD (Q68WL9)
- Rippkaea orientalis (strain PCC 8801 / RF-1) (Cyanothece sp. (strain PCC 8801)): folD (B7JVV5)
- Roseiflexus castenholzii (strain DSM 13941 / HLO8): folD (A7NHA9)
- Roseiflexus sp. (strain RS-1): folD (A5V1H2)
- Roseobacter denitrificans (strain ATCC 33942 / OCh 114) (Erythrobacter sp. (strain OCh 114)) (Roseobacter denitrificans): folD1 (Q167Y9), folD2 (Q160C1), folD3 (Q160C0)
- Rubrobacter xylanophilus (strain DSM 9941 / JCM 11954 / NBRC 16129 / PRD-1): folD1 (Q1AXT3), folD2 (Q1AVQ0), folD3 (Q1AT41)
- Ruegeria pomeroyi (strain ATCC 700808 / DSM 15171 / DSS-3) (Silicibacter pomeroyi): folD1 (Q5LNV2), folD2 (Q5LT54)
- Ruegeria sp. (strain TM1040) (Silicibacter sp.): folD (Q1GE28)
- Ruminiclostridium cellulolyticum (strain ATCC 35319 / DSM 5812 / JCM 6584 / H10) (Clostridium cellulolyticum): folD (B8I761)
- Ruthia magnifica subsp. Calyptogena magnifica: folD (A1AXA0)
- Saccharomyces cerevisiae (strain ATCC 204508 / S288c) (Baker's yeast): ADE3 (P07245), MIS1 (P09440)
- Saccharophagus degradans (strain 2-40 / ATCC 43961 / DSM 17024): folD (Q21JE9)
- Saccharopolyspora erythraea (strain ATCC 11635 / DSM 40517 / JCM 4748 / NBRC 13426 / NCIMB 8594 / NRRL 2338): folD1 (A4FI92), folD2 (A4FP42)
- Salinibacter ruber (strain DSM 13855 / M31): folD (Q2S1I0)
- Salinispora arenicola (strain CNS-205): folD1 (A8LWI0), folD2 (A8M449)
- Salinispora tropica (strain ATCC BAA-916 / DSM 44818 / JCM 13857 / NBRC 105044 / CNB-440): folD1 (A4X776), folD2 (A4XBC7)
- Salmonella agona (strain SL483): folD (B5EYE2)
- Salmonella arizonae (strain ATCC BAA-731 / CDC346-86 / RSK2980): folD (A9MLA4)
- Salmonella choleraesuis (strain SC-B67): folD (Q57S24)
- Salmonella dublin (strain CT_02021853): folD (B5FLQ2)
- Salmonella enteritidis PT4 (strain P125109): folD (B5QUV5)
- Salmonella gallinarum (strain 287/91 / NCTC 13346): folD (B5R6X5)
- Salmonella heidelberg (strain SL476): folD (B4TA94)
- Salmonella newport (strain SL254): folD (B4SXP7)
- Salmonella paratyphi A (strain AKU_12601): folD (B5BCZ5)
- Salmonella paratyphi A (strain ATCC 9150 / SARB42): folD (Q5PCE5)
- Salmonella paratyphi B (strain ATCC BAA-1250 / SPB7): folD (A9MW26)
- Salmonella paratyphi C (strain RKS4594): folD (C0PVJ3)
- Salmonella schwarzengrund (strain CVM19633): folD (B4TN64)
- Salmonella typhi: folD (Q60006)
- Salmonella typhimurium (strain LT2 / SGSC1412 / ATCC 700720): folD (P58688)
- Schizosaccharomyces pombe (strain 972 / ATCC 24843) (Fission yeast): SPBC839.16 (Q8WZJ7), ade9 (O43007)
- Serratia proteamaculans (strain 568): folD (A8GAY2)
- Shewanella amazonensis (strain ATCC BAA-1098 / SB2B): folD (A1S4X3)
- Shewanella baltica (strain OS155 / ATCC BAA-1091): folD (A3D303)
- Shewanella baltica (strain OS185): folD (A6WLP9)
- Shewanella baltica (strain OS195): folD (A9KWH5)
- Shewanella baltica (strain OS223): folD (B8E5F1)
- Shewanella denitrificans (strain OS217 / ATCC BAA-1090 / DSM 15013): folD (Q12L99)
- Shewanella frigidimarina (strain NCIMB 400): folD (Q07ZX6)
- Shewanella halifaxensis (strain HAW-EB4): folD (B0TLV1)
- Shewanella loihica (strain ATCC BAA-1088 / PV-4): folD (A3QFX8)
- Shewanella oneidensis (strain ATCC 700550 / JCM 31522 / CIP 106686 / LMG 19005 / NCIMB 14063 / MR-1): folD (Q8EG21)
- Shewanella pealeana (strain ATCC 700345 / ANG-SQ1): folD (A8H616)
- Shewanella piezotolerans (strain WP3 / JCM 13877): folD (B8CRF9)
- Shewanella putrefaciens (strain CN-32 / ATCC BAA-453): folD (A4Y5I0)
- Shewanella sediminis (strain HAW-EB3): folD (A8FTH7)
- Shewanella sp. (strain ANA-3): folD (A0KYM1)
- Shewanella sp. (strain MR-4): folD (Q0HH99)
- Shewanella sp. (strain MR-7): folD (Q0HTK5)
- Shewanella sp. (strain W3-18-1): folD (A1RL91)
- Shewanella woodyi (strain ATCC 51908 / MS32): folD (B1KLT9)
- Shigella boydii serotype 18 (strain CDC 3083-94 / BS512): folD (B2TTB0)
- Shigella boydii serotype 4 (strain Sb227): folD (Q324Y6)
- Shigella dysenteriae serotype 1 (strain Sd197): folD (Q32JK7)
- Shigella flexneri: folD (Q83SC8)
- Shigella flexneri serotype 5b (strain 8401): folD (Q0T773)
- Shigella sonnei (strain Ss046): folD (Q3Z4P8)
- Shouchella clausii (strain KSM-K16) (Alkalihalobacillus clausii): folD (Q5WCI9)
- Sinorhizobium fredii (strain NBRC 101917 / NGR234): folD (Q6W210)
- Sinorhizobium medicae (strain WSM419) (Ensifer medicae): folD1 (A6U669), folD2 (A6UB98)
- Sodalis glossinidius (strain morsitans): folD (Q2NV44)
- Solibacter usitatus (strain Ellin6076): folD (Q01X76)
- Solidesulfovibrio magneticus (strain ATCC 700980 / DSM 13731 / RS-1) (Desulfovibrio magneticus): folD (C4XLR8)
- Sorangium cellulosum (strain So ce56) (Polyangium cellulosum (strain So ce56)): folD (A9GW22)
- Sphingobium chlorophenolicum: folD (Q8KN38)
- Sphingopyxis alaskensis (strain DSM 13593 / LMG 18877 / RB2256) (Sphingomonas alaskensis): folD (Q1GNH1)
- Spiroplasma citri: folD (Q14NV1)
- Spodoptera frugiperda (Fall armyworm): Q27772
- Staphylococcus aureus (strain COL): folD (Q5HH21)
- Staphylococcus aureus (strain JH1): folD (A6U0N1)
- Staphylococcus aureus (strain JH9): folD (A5IRV0)
- Staphylococcus aureus (strain MRSA252): folD (Q6GI21)
- Staphylococcus aureus (strain MSSA476): folD (Q6GAF0)
- Staphylococcus aureus (strain MW2): folD (Q8NX95)
- Staphylococcus aureus (strain Mu3 / ATCC 700698): folD (A7X0V3)
- Staphylococcus aureus (strain Mu50 / ATCC 700699): folD (Q99V34)
- Staphylococcus aureus (strain N315): folD (Q7A697)
- Staphylococcus aureus (strain NCTC 8325 / PS 47): folD (Q2FZJ6)
- Staphylococcus aureus (strain Newman): folD (A6QFS2)
- Staphylococcus aureus (strain USA300 / TCH1516): folD (A8Z1K5)
- Staphylococcus aureus (strain USA300): folD (Q2FI15)
- Staphylococcus aureus (strain bovine RF122 / ET3-1): folD (Q2YX11)
- Staphylococcus carnosus (strain TM300): folD (B9DQ45)
- Staphylococcus epidermidis (strain ATCC 12228 / FDA PCI 1200): folD (Q8CPP4)
- Staphylococcus epidermidis (strain ATCC 35984 / DSM 28319 / BCRC 17069 / CCUG 31568 / BM 3577 / RP62A): folD (Q5HQA7)
- Staphylococcus haemolyticus (strain JCSC1435): folD (Q4L572)
- Staphylococcus saprophyticus subsp. saprophyticus (strain ATCC 15305 / DSM 20229 / NCIMB 8711 / NCTC 7292 / S-41): folD (Q49WI7)
- Streptococcus agalactiae serotype III (strain NEM316): folD (Q8E6M3)
- Streptococcus agalactiae serotype Ia (strain ATCC 27591 / A909 / CDC SS700): folD (Q3K2M6)
- Streptococcus agalactiae serotype V (strain ATCC BAA-611 / 2603 V/R): folD (Q8E168)
- Streptococcus equi subsp. equi (strain 4047): folD (C0M7V0)
- Streptococcus equi subsp. zooepidemicus (strain H70): folD (C0MD36)
- Streptococcus equi subsp. zooepidemicus (strain MGCS10565): folD (B4U1W4)
- Streptococcus gordonii (strain Challis / ATCC 35105 / BCRC 15272 / CH1 / DL1 / V288): folD (A8AW32)
- Streptococcus mutans serotype c (strain ATCC 700610 / UA159): folD (Q8DVC1)
- Streptococcus pneumoniae (strain ATCC BAA-255 / R6): folD (Q8DQD3)
- Streptococcus pneumoniae serotype 2 (strain D39 / NCTC 7466): folD (Q04L84)
- Streptococcus pneumoniae serotype 4 (strain ATCC BAA-334 / TIGR4): folD (Q97RI9)
- Streptococcus pyogenes serotype M1: folD (Q99YX2)
- Streptococcus pyogenes serotype M12 (strain MGAS2096): folD (Q1JAV4)
- Streptococcus pyogenes serotype M12 (strain MGAS9429): folD (Q1JL04)
- Streptococcus pyogenes serotype M18 (strain MGAS8232): folD (Q7CN13)
- Streptococcus pyogenes serotype M2 (strain MGAS10270): folD (Q1JG29)
- Streptococcus pyogenes serotype M28 (strain MGAS6180): folD (Q48SM7)
- Streptococcus pyogenes serotype M3 (strain ATCC BAA-595 / MGAS315): folD (P0DF88)
- Streptococcus pyogenes serotype M3 (strain SSI-1): folD (P0DF89)
- Streptococcus pyogenes serotype M4 (strain MGAS10750): folD (Q1J5U5)
- Streptococcus pyogenes serotype M49 (strain NZ131): folD (B5XM84)
- Streptococcus pyogenes serotype M5 (strain Manfredo): folD (A2RDM9)
- Streptococcus pyogenes serotype M6 (strain ATCC BAA-946 / MGAS10394): folD (Q5XB24)
- Streptococcus sanguinis (strain SK36): folD (A3CLQ4)
- Streptococcus suis (strain 05ZYH33): folD (A4VTM4)
- Streptococcus suis (strain 98HAH33): folD (A4VZV9)
- Streptococcus thermophilus: folD (P96050)
- Streptococcus thermophilus (strain ATCC BAA-250 / LMG 18311): folD (Q5M583)
- Streptococcus thermophilus (strain ATCC BAA-491 / LMD-9): folD (Q03LK0)
- Streptococcus thermophilus (strain CNRZ 1066): folD (Q5M0P7)
- Streptococcus uberis (strain ATCC BAA-854 / 0140J): folD (B9DUU0)
- Streptomyces avermitilis (strain ATCC 31267 / DSM 46492 / JCM 5070 / NBRC 14893 / NCIMB 12804 / NRRL 8165 / MA-4680): folD1 (Q82QG3), folD2 (Q82HR6)
- Streptomyces coelicolor (strain ATCC BAA-471 / A3(2) / M145): folD (Q9K3J6)
- Streptomyces griseus subsp. griseus (strain JCM 4626 / CBS 651.72 / NBRC 13350 / KCC S-0626 / ISP 5235): folD (B1W3N7)
- Stutzerimonas stutzeri (strain A1501) (Pseudomonas stutzeri): folD (A4VL74)
- Sulfurihydrogenibium sp. (strain YO3AOP1): folD (B2V9R3)
- Sulfurimonas denitrificans (strain ATCC 33889 / DSM 1251) (Thiomicrospira denitrificans (strain ATCC 33889 / DSM 1251)): folD (Q30RJ0)
- Sulfurovum sp. (strain NBC37-1): folD (A6Q815)
- Symbiobacterium thermophilum (strain DSM 24528 / JCM 14929 / IAM 14863 / T): folD (Q67NB1)
- Synechococcus elongatus (strain ATCC 33912 / PCC 7942 / FACHB-805) (Anacystis nidulans R2): folD (Q31Q60)
- Synechococcus sp. (strain ATCC 27144 / PCC 6301 / SAUG 1402/1) (Anacystis nidulans): folD (Q5N421)
- Synechococcus sp. (strain CC9311): folD (Q0IBG9)
- Synechococcus sp. (strain CC9605): folD (Q3AIB3)
- Synechococcus sp. (strain CC9902): folD (Q3AYX2)
- Synechococcus sp. (strain JA-2-3B'a(2-13)) (Cyanobacteria bacterium Yellowstone B-Prime): folD (Q2JQ25)
- Synechococcus sp. (strain JA-3-3Ab) (Cyanobacteria bacterium Yellowstone A-Prime): folD (Q2JT84)
- Synechococcus sp. (strain RCC307): folD (A5GRZ3)
- Synechococcus sp. (strain WH7803): folD (A5GM31)
- Synechocystis sp. (strain ATCC 27184 / PCC 6803 / Kazusa): folD (Q55626)
- Syntrophobacter fumaroxidans (strain DSM 10017 / MPOB): folD (A0LLR2)
- Syntrophomonas wolfei subsp. wolfei (strain DSM 2245B / Goettingen): folD1 (Q0AZF5), folD2 (Q0AWX5)
- Syntrophotalea carbinolica (strain DSM 2380 / NBRC 103641 / GraBd1) (Pelobacter carbinolicus): folD (Q3A1Q7)
- Syntrophus aciditrophicus (strain SB): folD (Q2LUP9)
- Teredinibacter turnerae (strain ATCC 39867 / T7901): folD (C5BI30)
- Thermobifida fusca (strain YX): folD (Q47LR8)
- Thermodesulfovibrio yellowstonii (strain ATCC 51303 / DSM 11347 / YP87): folD (B5YJV1)
- Thermomicrobium roseum (strain ATCC 27502 / DSM 5159 / P-2): folD (B9KZ23)
- Thermoplasma acidophilum (strain ATCC 25905 / DSM 1728 / JCM 9062 / NBRC 15155 / AMRC-C165): folD (Q05213)
- Thermoplasma volcanium (strain ATCC 51530 / DSM 4299 / JCM 9571 / NBRC 15438 / GSS1): folD (Q979W3)
- Thermosipho africanus (strain TCF52B): folD (B7IF42)
- Thermosipho melanesiensis (strain DSM 12029 / CIP 104789 / BI429): folD (A6LP88)
- Thermosynechococcus vestitus (strain NIES-2133 / IAM M-273 / BP-1): folD (Q8DMU0)
- Thermotoga maritima (strain ATCC 43589 / DSM 3109 / JCM 10099 / NBRC 100826 / MSB8): folD (Q9X288)
- Thermotoga petrophila (strain ATCC BAA-488 / DSM 13995 / JCM 10881 / RKU-1): folD (A5ILJ9)
- Thermotoga sp. (strain RQ2): folD (B1LAQ6)
- Thermus thermophilus (strain ATCC 27634 / DSM 579 / HB8): folD (Q5SJ94)
- Thermus thermophilus (strain ATCC BAA-163 / DSM 7039 / HB27): folD (Q72JL7)
- Thioalkalivibrio sulfidiphilus (strain HL-EbGR7): folD (B8GNT6)
- Thiobacillus denitrificans (strain ATCC 25259 / T1): folD (Q3SKX9)
- Tolumonas auensis (strain DSM 9187 / NBRC 110442 / TA 4): folD (C4LG01)
- Treponema denticola (strain ATCC 35405 / DSM 14222 / CIP 103919 / JCM 8153 / KCTC 15104): folD (Q73RS2)
- Treponema pallidum (strain DSM 117211 / Nichols): folD (O83714)
- Treponema pallidum subsp. pallidum (strain SS14): folD (B2S3X1)
- Trichodesmium erythraeum (strain IMS101): folD (Q10X46)
- Trichormus variabilis (strain ATCC 29413 / PCC 7937) (Anabaena variabilis): folD (Q3M9M0)
- Tropheryma whipplei (strain TW08/27) (Whipple's bacillus): folD (Q83HF0)
- Tropheryma whipplei (strain Twist) (Whipple's bacillus): folD (Q83FS2)
- Variovorax paradoxus (strain S110): folD (C5CXD8)
- Verminephrobacter eiseniae (strain EF01-2): folD (A1WJ68)
- Vesicomyosocius okutanii subsp. Calyptogena okutanii (strain HA): folD (A5CVZ6)
- Vibrio atlanticus (strain LGP32) (Vibrio splendidus (strain Mel32)): folD (B7VL71)
- Vibrio campbellii (strain ATCC BAA-1116): folD (A7MT09)
- Vibrio cholerae serotype O1 (strain ATCC 39315 / El Tor Inaba N16961): folD (Q9KQQ6)
- Vibrio cholerae serotype O1 (strain ATCC 39541 / Classical Ogawa 395 / O395): folD (A5F6V4)
- Vibrio parahaemolyticus serotype O3:K6 (strain RIMD 2210633): folD (Q87RB8)
- Vibrio vulnificus (strain CMCP6): folD (Q8DB06)
- Vibrio vulnificus (strain YJ016): folD (Q7MIX2)
- Wigglesworthia glossinidia brevipalpis: folD (Q8D2W0)
- Wolbachia pipientis subsp. Culex pipiens (strain wPip): folD (B3CLT4)
- Wolbachia pipientis wMel: folD (Q73HK3)
- Wolbachia sp. subsp. Brugia malayi (strain TRS): folD (Q5GTK9)
- Wolbachia sp. subsp. Drosophila simulans (strain wRi): folD (C0R2N7)
- Wolinella succinogenes (strain ATCC 29543 / DSM 1740 / CCUG 13145 / JCM 31913 / LMG 7466 / NCTC 11488 / FDC 602W) (Vibrio succinogenes): folD (Q7M8X1)
- Xanthomonas campestris pv. campestris (strain 8004): folD (Q4UVC7)
- Xanthomonas campestris pv. campestris (strain ATCC 33913 / DSM 3586 / NCPPB 528 / LMG 568 / P 25): folD (Q8P8Q4)
- Xanthomonas campestris pv. campestris (strain B100): folD (B0RSB3)
- Xanthomonas citri pv. citri (strain 306): folD (Q8PK86)
- Xanthomonas euvesicatoria pv. vesicatoria (strain 85-10) (Xanthomonas campestris pv. vesicatoria): folD (Q3BSP5)
- Xanthomonas oryzae pv. oryzae (strain KACC10331 / KXO85): folD (Q5H0S4)
- Xanthomonas oryzae pv. oryzae (strain MAFF 311018): folD (Q2P3R1)
- Xanthomonas oryzae pv. oryzae (strain PXO99A): folD (B2SLG3)
- Xylella fastidiosa (strain 9a5c): folD (Q9PAR4)
- Xylella fastidiosa (strain Temecula1 / ATCC 700964): folD (Q87BK4)
- Yersinia enterocolitica serotype O:8 / biotype 1B (strain NCTC 13174 / 8081): folD (A1JNX2)
- Yersinia pestis: folD (Q7CJY7)
- Yersinia pestis (strain Pestoides F): folD (A4TP60)
- Yersinia pestis bv. Antiqua (strain Angola): folD (A9R256)
- Yersinia pestis bv. Antiqua (strain Antiqua): folD (Q1C4U4)
- Yersinia pestis bv. Antiqua (strain Nepal516): folD (Q1CKX8)
- Yersinia pseudotuberculosis serotype I (strain IP32953): folD (Q66DK7)
- Yersinia pseudotuberculosis serotype IB (strain PB1/+): folD (B2K7N4)
- Yersinia pseudotuberculosis serotype O:1b (strain IP 31758): folD (A7FL44)
- Yersinia pseudotuberculosis serotype O:3 (strain YPIII): folD (B1JHI9)
- Zymomonas mobilis subsp. mobilis (strain ATCC 31821 / ZM4 / CP4): folD (Q5NP22)
